A KEGG ortholog group

## Functional classification
  KEGG Orthology (KO) > Brite Hierarchies > Protein families: signaling and cellular processes > Transporters
  Transporters > ABC transporters, eukaryotic type > ABCC (CFTR/MRP) subfamily > ABCC-BAC subgroup

Name of this ortholog: ATP-binding cassette, subfamily C, bacterial
KEGG ortholog K06148
Symbol: ABCC-BAC

## Genes in model organisms
  Pseudomonas aeruginosa PAO1: PA0860, PA4223

## Cross-references
  COG: COG4988 COG1132 COG2274
  TC: 3.A.1
